Protocadherin gamma-A1 (gene PCDHGA1, UniProt Q9Y5H4, HMDBP07910, locus 5q31); also called PCDH-gamma-A1

Organism: Homo sapiens
Location: Cell membrane; Single-pass type I membrane protein
General function: Involved in calcium ion binding
Specific function: Potential calcium-dependent cell-adhesion protein. May be involved in the establishment and maintenance of specific neuronal connections in the brain
Domains: Cadherin (PF00028), Cadherin_2 (PF08266)

Associated metabolites:
Calcium

Gene Ontology:
Component: cell part; membrane; plasma membrane
Function: ion binding; cation binding; metal ion binding; binding; calcium ion binding
Process: cellular process; cell adhesion; cell-cell adhesion; homophilic cell adhesion

References:
PMID 10380929